MIBiG BGC0000692: apramycin

Organism: Streptoalloteichus hindustanus (NCBI taxon 2017)
Biosynthetic class: saccharide
Locus: AJ875019.1
Annotation: completeness unknown, quality questionable.

Compounds
- apramycin: C21H41N5O11, 539.2803 Da; SMILES CN[C@H]1[C@H]([C@@H]2[C@H](C[C@H](C(O2)O[C@@H]3[C@H](C[C@H]([C@@H]([C@H]3O)O)N)N)N)O[C@@H]1O[C@@H]4[C@@H]([C@H]([C@@H]([C@H](O4)CO)N)O)O)O; bioactivity: antibacterial; database ids pubchem:71428

Genes, in cluster order
- aprN (ShinN01.1c, CAI47636.1): putative aminoglycoside N-acetylhexosaminyl deacetylase. predicted role: biosynthetic, additional; domains PIG-L
- aprW (ShinN01.2c, CAI47637.1): putative ABC-type aminoglycoside exporter. predicted role: transport
- aprV (ShinN01.3c, CAI47638.1): putative ABC-type aminoglycoside exporter. predicted role: transport
- aprU (ShinN01.4, CAI47639.1): putative apramycin kinase. predicted role: biosynthetic, additional; domains APH
- aprA (ShinN01.5, CAI47640.1)
- kamB (ShinN01.6, CAI47641.1): 16S rRNA methyltransferase
- aprO (ShinN01.7c, CAI47642.1): putative phosphorylase or hydrolase
- aprD1 (ShinN01.8c, CAI47643.1): putative tobramycin/apramycin biosynthetic oxidoreductase. predicted role: biosynthetic, additional; domain order NAD_binding_4
- aprF (ShinN01.9c, CAI47644.1): putative apramycin biosynthesis protein. predicted role: other
- aprG (ShinN01.10c, CAI47645.1): putative apramycin biosynthesis protein
- aprH (ShinN01.11, CAI47646.1): putative glycosyltransferase
- aprI (ShinN01.12, CAI47647.1): putative N-methyltransferase
- aprJ (ShinN01.13c, CAI47648.1): putative phosphosugar mutase. predicted role: biosynthetic, additional
- aprK (ShinN01.14c, CAI47649.1): putative NDP-octose synthase. predicted role: biosynthetic, additional; domains CTP_transf_like
- aprM (ShinN01.15c, CAI47650.1): putative glycosyltransferase. predicted role: biosynthetic, additional; domains Glycos_transf_1
- aprC (ShinN01.16c, CAI47651.1): putative 2-deoxy-scyllo-inosose synthase. predicted role: biosynthetic; domains DOIS, DHQ_synthase
- aprS (ShinN01.17c, CAI47652.1): putative ketocyclitol aminotransferase. predicted role: biosynthetic; domains DegT_DnrJ_EryC1
- aprE (ShinN01.18c, CAI47653.1): putative 3-amino-2,3-dideoxy-scyllo-inositol 1 dehydrogenase. predicted role: biosynthetic; domain order PKS_ER
- aprP (ShinN01.19c, CAI47654.1): putative amidohydrolase
- aprD2 (ShinN01.20c, CAI47655.1): putative tobramycin/apramycin oxidoreductase. predicted role: biosynthetic, additional; domain order NAD_binding_4
- aprD3 (ShinN01.21c, CAI47656.1): putative tobramycin/apramycin oxidoreductase 3. predicted role: biosynthetic, additional; domain order PKS_KR
- aprQ (ShinN01.22, CAI47657.1): putative hexosamine-6-dehydrogenase
- aprD4 (ShinN01.23, CAI47658.1): putative Fe-S oxidoreductase 4. predicted role: biosynthetic, additional; domains PF04055
- aprZ (ShinN01.24, CAI47659.1): putative 6-phosphate phosphatase. predicted role: biosynthetic, additional; domains strK2
- aprL (ShinN01.25, CAI47660.1): putative aminotransferase. predicted role: biosynthetic; domain order Beta_elim_lyase
- aprD5 (ShinN01.26, CAI47661.1): putative epimerase/dehydratase. predicted role: biosynthetic, additional; domain order NAD_binding_4
- N01.27 (ShinN01.27, CAI47662.1): putative phenylacetyl-CoA ligase. predicted role: biosynthetic, additional; domain order AMP-binding
- N01.28c (ShinN01.28c, CAI47663.1): putative membrane protein
- N01.29c (ShinN01.29c, CAI47664.1): putative membrane protein
- N01.30 (ShinN01.30, CAI47665.1): putative membrane protein
- N01.31 (ShinN01.31, CAI47666.1): putative glutamyl endopeptidase precursor

References: doi:10.1002/9780470149676.ch2